Organism: Homo sapiens
Source: miRTarBase
Content: experimentally tested microRNA to target interactions; genes are those of the organism named

Weak evidence from HITS-CLIP, PMID 19536157 (6):
- PDE4C (phosphodiesterase 4C)
- PGD (phosphogluconate dehydrogenase)
- PIP5K1C (phosphatidylinositol-4-phosphate 5-kinase type 1 gamma)
- PLA2G2C (phospholipase A2 group IIC)
- SPRED3 (sprouty related EVH1 domain containing 3)
- SV2B (synaptic vesicle glycoprotein 2B)

Weak evidence from HITS-CLIP, PMID 22927820 (1):
EIF2AK2

Weak evidence from HITS-CLIP, PMID 23313552 (21):
CACNG8, CRIPT, RESF1, PNO1, URGCP-MRPS24, CYCS, SHOC2, TFRC, SLX4IP, GEMIN4, C5AR2, SOAT1, SCNM1, CAMKK2, GNS, SLC27A1, C1orf174, PER2, TMED4, ZBTB8B, GPRC5A

Weak evidence from HITS-CLIP, PMID 23706177 (3):
C1orf210 RFC2 ZNF584

Weak evidence from HITS-CLIP, PMID 23824327 (51):
MRPS16 ZNF829 YTHDC1 LINC00598 ZNF783 ZNF770 PHETA2 LIPC NNT CLPB PDCL3 PPEF2 ZNF583 PCSK7 UBE2N RBM12B TIAL1 NDST3 ZNF891 ZNF451 PTDSS2 MPV17L DCTN6 NRXN3 SLC24A4
CRKL KLF2 FZD4 TNPO3 ANAPC7 MUC20 SNIP1 AKIRIN1 RRM2 TMEM216 DNAJC22 ZNF799 OGFRL1 ABHD17B ZNF585B GPHA2 ZNF207 PDPN DPY19L1 GLRX2 MAP7 MUTYH MIDEAS ZNF581 ZNF442
UGGT1

Weak evidence from HITS-CLIP, PMID 27418678 (1):
- KCNJ5 (potassium inwardly rectifying channel subfamily J member 5)

Weak evidence from HITS-CLIP, PMID 28735896 (1):
- AMFR (autocrine motility factor receptor)

Weak evidence from PAR-CLIP, PMID 20371350 (3):
- DGAT2 (diacylglycerol O-acyltransferase 2)
- ERGIC2 (ERGIC and golgi 2)
- MRPL12 (mitochondrial ribosomal protein L12)

Weak evidence from PAR-CLIP, PMID 21572407 (5):
HDDC2, LUC7L, PPM1L, SELENOH, SLC2A5

Weak evidence from PAR-CLIP, PMID 22012620 (4):
- GNL1 (G protein nucleolar 1)
- PSAPL1 (prosaposin like 1)
- RAB15 (RAB15, member RAS oncogene family)
- UMPS (uridine monophosphate synthetase)

Weak evidence from PAR-CLIP, PMID 22100165 (3):
- POLDIP2 (DNA polymerase delta interacting protein 2)
- RPS15A (ribosomal protein S15a)
- UBE2D3 (ubiquitin conjugating enzyme E2 D3)

Weak evidence from PAR-CLIP, PMID 22291592 (1):
- ELP3 (elongator acetyltransferase complex subunit 3)

Weak evidence from PAR-CLIP, PMID 23446348 (5):
- FBXO17 (F-box protein 17)
- DYNLL2 (dynein light chain LC8-type 2)
- PSD3 (pleckstrin and Sec7 domain containing 3)
- FKBP5 (FKBP prolyl isomerase 5)
- VAV3 (vav guanine nucleotide exchange factor 3)

Weak evidence from PAR-CLIP, PMID 23592263 (25):
SEH1L, KLF13, POFUT1, PPP2R5E, PTP4A2, GON7, DNAJB9, PALM2AKAP2, HSP90B1, DDX11, TGOLN2, NLRP6, PCSK2, PPP1R15B, CALR, GNAS, ARID1A, MTMR10, BKGD, GPR75, PPP1R16B, SRGAP1, HERPUD1, SNAP23, SRCIN1

Weak evidence from PAR-CLIP, PMID 24398324 (2):
CASTOR2, SMAD7

Weak evidence from PAR-CLIP, PMID 26701625 (17):
APOBEC3C CASKIN2 CLEC17A DR1 DUSP4 EEF2 GNA12 H2AC11 HOOK3 INAFM1 LINC01556 MED16 NANP PLCD3 PLEC SLC7A5 SRF

Weak evidence from PAR-CLIP, PMID 27292025 (27):
- GGCX (gamma-glutamyl carboxylase)
- LPXN (leupaxin)
- TBC1D24 (TBC1 domain family member 24)
- RFLNB (refilin B)
- RASSF9 (Ras association domain family member 9)
- ZNF101 (zinc finger protein 101)
- ZNF440 (zinc finger protein 440)
- ZNF124 (zinc finger protein 124)
- RMDN1 (regulator of microtubule dynamics 1)
- DTWD2 (DTW motif tRNA-uridine aminocarboxypropyltransferase 2)
- TIMELESS (timeless circadian regulator)
- IRAK2 (interleukin 1 receptor associated kinase 2)
- TBCCD1 (TBCC domain containing 1)
- GPR37L1 (G protein-coupled receptor 37 like 1)
- ZNF699 (zinc finger protein 699)
- BCL2L11 (BCL2 like 11)
- MISO1 (mitochondrial inner membrane subdomain organizer 1)
- MTPAP (mitochondrial poly(A) polymerase)
- MCM9 (minichromosome maintenance 9 homologous recombination repair factor)
- DYNC1LI2 (dynein cytoplasmic 1 light intermediate chain 2)
- TRMT2B (tRNA methyltransferase 2B)
- CDC14B (cell division cycle 14B)
- SETD9 (SET domain containing 9)
- ZCCHC4 (zinc finger CCHC-type containing 4)
- POFUT2 (protein O-fucosyltransferase 2)
- ZNF394 (zinc finger protein 394)
- NUCB1 (nucleobindin 1)

microRNA: hsa-miR-3664-3p
